A KEGG ortholog group

[Functional classification]
* KEGG Orthology (KO) > Brite Hierarchies > Protein families: signaling and cellular processes > Cytoskeleton proteins
* Cytoskeleton proteins > Eukaryotic cytoskeleton proteins > Septins > Septins > Group 3

This ortholog is seventh homolog of septin 1.
KEGG ortholog K16946
Symbol: SHS1

[Genes in model organisms]
* Saccharomyces cerevisiae (budding yeast): SHS1

[References]
* Mino A et al. Shs1p: a novel member of septin that interacts with spa2p, involved in polarized growth in saccharomyces cerevisiae. Biochem Biophys Res Commun 251:732-6 (1998) PMID:9790978
